# TPP regulon

Organism: Ruminococcus lactaris ATCC 29176
Source: RegPrecise 3
Regulator type: RNA regulatory element
Size: 3 genes in 1 operons
Method: comparative genomics reconstruction; positions are relative to the first gene's start codon

Regulated operons:
- thiW-thiMED-thiC. Element: CGATGAAGAAGGGGA... at -183 (score 44.4). Genes: thiW (RUMLAC_00295): Substrate-specific component ThiW of predicted thiazole ECF transporter; thiMED: Hydroxyethylthiazole kinase (EC 2.7.1.50) / Thiamin-phosphate pyrophosphorylase (EC 2.5.1.3) / Phosphomethylpyrimidine kinase (EC 2.7.4.7); thiC (RUMLAC_00297): Thiamin biosynthesis protein ThiC.

Biological process: Thiamine biosynthesis
Effector: Thiamine pyrophosphate
Regulator family: RF00059
Regulog: TPP - Clostridia-3
